DUSP14: innate immunity interactions
Curated in InnateDB. Organism: Homo sapiens.

- BMI1 interacts with DUSP14 (physical association). coimmunoprecipitation, epithelial cell, prostate gland, PMID 24457600; affinity chromatography technology, PMID 24457600